Curated chemical-gene interactions, Comparative Toxicogenomics Database
Organism: Mus musculus

Interactions in context:
- ABCC1 protein affects the export of the compound (PMID 15948026)

Compound: grepafloxacin (MeSH C075375)
